# lrp regulon

Organism: Escherichia coli K-12 MG1655
Source: CoryneRegNet 7

Activated targets (32):
Operon starting at b3212
  - gltF (b3214), periplasmic protein GltF: experimental (RegulonDB)
  - gltB (b3212), glutamate synthase subunit GltB: site AGTAGCATGAAACGT and AGTATAAAATGCTGG and AGTCAGGAATTGACT and AAAGATAAAATCCAT, experimental (RegulonDB)
  - gltD (b3213), glutamate synthase subunit GltD: experimental (RegulonDB)
- malT (b3418), DNA-binding transcriptional activator MalT: experimental (RegulonDB)
- lysP (b2156), lysine:H(+) symporter: experimental (RegulonDB)
Operon starting at b4132
  - cadB (b4132), lysine:cadaverine antiporter: experimental (RegulonDB)
  - cadA (b4131), lysine decarboxylase 1: experimental (RegulonDB)
Operon starting at b4314
  - fimC (b4316), type 1 fimbriae periplasmic chaperone: experimental (RegulonDB)
  - fimA (b4314), type 1 fimbriae major subunit: site CCTCATTCTTCTCTC and TAGAATATTAAGCCA and CAATATAAACATCTA, experimental (RegulonDB)
  - fimG (b4319), type 1 fimbriae minor subunit FimG: experimental (RegulonDB)
  - fimD (b4317), type I fimbriae usher protein: experimental (RegulonDB)
  - fimH (b4320), type 1 fimbriae D-mannose specific adhesin: experimental (RegulonDB)
  - fimF (b4318), type 1 fimbriae minor subunit FimF: experimental (RegulonDB)
  - fimI (b4315), putative fimbrial protein FimI: experimental (RegulonDB)
- argO (b2923), L-arginine exporter: site TTGATAATATTAATTG and CAGAAAAACTAATAAG and CAGAGAGTATTATCTG, experimental (RegulonDB)
Operon starting at b2659
  - gabT (b2662), 4-aminobutyrate aminotransferase GabT: experimental (RegulonDB)
  - lhgO (b2660), L-2-hydroxyglutarate dehydrogenase: experimental (RegulonDB)
  - csiD (b2659), glutarate dioxygenase GlaH: experimental (RegulonDB)
  - gabD (b2661), succinate-semialdehyde dehydrogenase (NADP(+)) GabD: experimental (RegulonDB)
  - gabP (b2663), 4-aminobutanoate:H(+) symporter: experimental (RegulonDB)
Operon starting at b2905
  - gcvH (b2904), glycine cleavage system H protein: experimental (RegulonDB)
  - gcvP (b2903), glycine decarboxylase: experimental (RegulonDB)
  - gcvT (b2905), aminomethyltransferase: site ATTTGAATAAGACAA, experimental (RegulonDB)
- yeiL (b2163), DNA-binding transcriptional activator YeiL: site AGAATAATTTTT, experimental (RegulonDB)
- yojI (b2211), ABC transporter family protein/microcin J25 efflux protein: site TAATTCTTATTT and TTTATTCTTTTT and TCCAACAACAAA and ATTGAAAAATCG and TTTATCCTGATG and ATTATGAAAACT, experimental (RegulonDB)
- fimE (b4313), regulator for fimA: experimental (RegulonDB)
- alaE (b2670), L-alanine exporter: site CAGCGATATACGCTA and TACAAAAACTGACTA, experimental (RegulonDB)
Operon starting at b3617
  - tdh (b3616), threonine dehydrogenase: experimental (RegulonDB)
  - kbl (b3617), 2-amino-3-ketobutyrate CoA ligase: site AAATTCAGGATAAAT and AAATAACGTGTAACT, experimental (RegulonDB)
Operon starting at b0907
  - aroA (b0908), 3-phosphoshikimate 1-carboxyvinyltransferase: experimental (RegulonDB)
  - serC (b0907), phosphoserine/phosphohydroxythreonine aminotransferase: site ACAGTAAAAACATCG, experimental (RegulonDB)
- stpA (b2669), DNA-binding transcriptional repressor StpA with RNA chaperone activity: site CAGAATAATTTCAAG and TAGTCAGTTTTTGTA and TAGCGTATATCGCTG, experimental (RegulonDB)

Repressed targets (33):
Operon starting at b3766
  - ilvL (b3766), ilvXGMEDA operon leader peptide: site CACCGAAAGGTC and TAAAAACATAACCGA and ACAGCACAAAATTCT, experimental (RegulonDB)
  - ilvE (b3770), branched-chain-amino-acid aminotransferase: experimental (RegulonDB)
  - ilvD (b3771), dihydroxy-acid dehydratase: experimental (RegulonDB)
  - ilvM (b3769), acetolactate synthase II subunit IlvM: experimental (RegulonDB)
  - ilvG (b4488), pseudo: experimental (RegulonDB)
  - ilvA (b3772), threonine deaminase: experimental (RegulonDB)
  - ilvX (b4669), uncharacterized protein IlvX: experimental (RegulonDB)
- osmY (b4376), osmotically inducible protein Y: site AACGTTATCCGGACG and GCATTAATTCTTGCC, experimental (RegulonDB)
Operon starting at b3458
  - livH (b3457), branched chain amino acid/phenylalanine ABC transporter membrane subunit LivH: experimental (RegulonDB)
  - livG (b3455), branched chain amino acid/phenylalanine ABC transporter ATP binding subunit LivG: experimental (RegulonDB)
  - livF (b3454), branched chain amino acid/phenylalanine ABC transporter ATP binding subunit LivF: experimental (RegulonDB)
  - livM (b3456), branched chain amino acid/phenylalanine ABC transporter membrane subunit LivM: experimental (RegulonDB)
  - livK (b3458), L-leucine/L-phenylalanine ABC transporter periplasmic binding protein: experimental (RegulonDB)
- avtA (b3572), valine--pyruvate aminotransferase: experimental (RegulonDB)
- aidB (b4187), isovaleryl-CoA dehydrogenase and DNA-binding transcriptional repressor: experimental (RegulonDB)
Operon starting at b1189
  - dadA (b1189), D-amino acid dehydrogenase: site CATTGTTGTCGGCGC and CAGAGTGCCACTAAT and CAGCAGGAGATACTA and TAGATTATTATTCTT and GAGCACCTCATTTCA and GAGAATTTTTTTCTT and CGGAATTTTATGCTG and CAGGGAGATGTGAGC and TAATATTTTCAACTG and CGAGTTGTCATACTG and GTGTGGTAGGCGTTG, experimental (RegulonDB)
  - dadX (b1190), alanine racemase 2: experimental (RegulonDB)
- livJ (b3460), branched chain amino acid/phenylalanine ABC transporter periplasmic binding protein: site AAAAACCCCGGA, experimental (RegulonDB)
Operon starting at b3510
  - hdeA (b3510), periplasmic acid stress chaperone HdeA: site TAACCTGGTTTTCTG and TATCAAAATCAGATA and CAGATATTTTTATTT and ATGCATCAGATACTG and TAGGAAATTTTTATT and TGGCATAGATTGATA, experimental (RegulonDB)
  - hdeB (b3509), periplasmic acid stress chaperone HdeB: experimental (RegulonDB)
  - yhiD (b3508), inner membrane protein YhiD: experimental (RegulonDB)
- leuE (b1798), leucine exporter: site GTGAATATGCTA and CGATAATTGAAT and ACCTCTTTAATT and AGGAGAAAATCA, experimental (RegulonDB)
- ompC (b2215), outer membrane porin C: site TTTAACTTTCATGTT and AGTCGGCAAGTCCAT and AGAATAATCCAACAC and GAATAATCCAACACG and CCTCTGTTATATGCC and TCTGTTATATGC and TGACAGCACTGAATG and TTTATTACCGTCATT and TTTACCCCTATTTCA and ATTCGGTTTTTTTTA and TTATTCTGTGCTACC, experimental (RegulonDB)
Operon starting at b1243
  - oppA (b1243), oligopeptide ABC transporter periplasmic binding protein: site AACGGAGCTGCCATG, experimental (RegulonDB)
  - oppC (b1245), murein tripeptide ABC transporter/oligopeptide ABC transporter inner membrane subunit OppC: experimental (RegulonDB)
  - oppD (b1246), murein tripeptide ABC transporter/oligopeptide ABC transporter ATP binding subunit OppD: experimental (RegulonDB)
  - oppB (b1244), murein tripeptide ABC transporter/oligopeptide ABC transporter inner membrane subunit OppB: experimental (RegulonDB)
  - oppF (b1247), murein tripeptide ABC transporter/oligopeptide ABC transporter ATP binding subunit OppF: experimental (RegulonDB)
- lrp (b0889), DNA-binding transcriptional dual regulator Lrp: site ATGTTGTACTAAAAA and GGAAGAAAAAAAACA and ATGTAAATACCATGT and ATATGCGCATAACCATG, experimental (RegulonDB)
- adhE (b1241), fused acetaldehyde-CoA dehydrogenase and Fe-dependent alcohol dehydrogenasealdehyde/alcohol dehydrogenase AdhE: site GCTAACATTATCCGG and GTTAATAAATTGTAG and AATAACGAATGAT, experimental (RegulonDB)
Operon starting at b2290
  - alaA (b2290), glutamate--pyruvate aminotransferase AlaA: experimental (RegulonDB)
- lysU (b4129), lysyl-tRNA synthetase: site AATAACCATCAAAAT, experimental (RegulonDB)
- sdaA (b1814), L-serine deaminase I: experimental (RegulonDB)

Targets with both effects (4):
Operon starting at b0077
  - ilvI (b0077), acetolactate synthase/acetohydroxybutanoate synthase, catalytic subunit: site TAGAATTTTATTCTG and CCCGTGTTTATGTCT and GTCTGGTTTATTCTG and CAGCCGATTTATTAT and GAGGATTTTATCGTT and CTCCTGTTTATTCTT, experimental (RegulonDB); site TAGAATTTTATTCTG and CAGCCGATTTATTAT and CTCCTGTTTATTCTT and CCCGTGTTTATGTCT and GTCTGGTTTATTCTG and GAGGATTTTATCGTT, experimental (RegulonDB)
  - ilvH (b0078), acetolactate synthase/acetohydroxybutanoate synthase, regulatory subunit: experimental (RegulonDB)
- serA (b2913), phosphoglycerate dehydrogenase: experimental (RegulonDB)
- osmC (b1482), osmotically inducible peroxiredoxin OsmC: site CCGGATTTTATTCGG, experimental (RegulonDB)

Regulator gene: b0889, DNA-binding transcriptional dual regulator Lrp
